AICDA
Organism: Homo sapiens

Complexes listed under this subunit:
1. AICDA x3 [PDB; PDB:5w0u, PDB:5w1c, PDB:5w0r, PDB:5w0z, PDB:5jj4]